cinnamoylglycine
Sus scrofa, Comparative Toxicogenomics Database, MeSH C090448

Effects on cell and tissue processes:
- [deoxynivalenol affects regulation of metabolic process] which results in decreased abundance of cinnamoylglycine, in Serum (PMID 35307453)
